A biochemical reaction

[Equation]
3 ATP + NADPH + 3 CO2 + HCO3- + NADH + 4 Reduced ferredoxin + Hydroquinone + 6 H+ <=> 3 ADP + NADP+ + Oxaloacetate + 3 Orthophosphate + NAD+ + 4 Oxidized ferredoxin + Quinone + H2O

[Compounds]
- H2O (C00001, H2O)
- ATP (C00002, C10H16N5O13P3)
- NAD+ (C00003, C21H28N7O14P2)
- NADH (C00004, C21H29N7O14P2)
- NADPH (C00005, C21H30N7O17P3)
- NADP+ (C00006, C21H29N7O17P3)
- ADP (C00008, C10H15N5O10P2)
- Orthophosphate (C00009, H3PO4)
- CO2 (C00011, CO2)
- Oxaloacetate (C00036, C4H4O5)
- H+ (C00080, H)
- Reduced ferredoxin (C00138)
- Oxidized ferredoxin (C00139)
- HCO3- (C00288, HCO3)
- Quinone (C15602)
- Hydroquinone (C15603)

Name of this reaction: reductive citrate cycle
KEGG reaction R13206

[Comment]
- Brite
- Overall reaction [br08210.html]
- Carbon fixation
- R13206
